L-methionine salvage from L-homocysteine

Source: MetaCyc pathway diagram

Processes:
1. a 5-methyltetrahydrofolate + L-homocysteine => met + a tetrahydrofolate
   catalysed by: MetE; methionine synthase; MetH; MetH (needs or is activated by Zn2+, methylcobalamin) (inhibited by tetrahydropteroyl mono-L-glutamate, met)
2. L-homocysteine + glycine betaine => N,N-dimethylglycine + met
   catalysed by: betaine--homocysteine S-methyltransferase; betaine-homocysteine S-methyltransferase (needs or is activated by Zn2+ [cytoplasm]) (inhibited by N,N,N-trimethylaminomethaneboronate [cytoplasm]); Gbt; glycine betaine-homocysteine methyltransferase (inhibited by N,N-dimethylglycine, choline, betaine aldehyde)
3. S-methyl-L-methionine + L-homocysteine => 2 met + H+
   catalysed by: MmuM; S-methylmethionine homocysteine methyltransferase; AT3g25900 (inhibited by met); homocysteine methyltransferase (inhibited by met); AT3G22740; AT3g63250; selenocysteine methyltransferase / homocysteine S-methyltransferase (inhibited by met)

Identifier: ADENOSYLHOMOCYSCAT-PWY
